Pathway: molybdopterin biosynthesis
Organism: Bacillus anthracis

Class: Cofactor biosynthesis

Member: Molybdenum cofactor biosynthesis protein B, gene moaB (BA_5014), UniProt Q81KI3
  Function: May be involved in the biosynthesis of molybdopterin.
Member: Cyclic pyranopterin monophosphate synthase, gene moaC (BA_4975), UniProt Q81KM1, EC 4.6.1.17
  (8S)-3',8-cyclo-7,8-dihydroguanosine 5'-triphosphate = cyclic pyranopterin phosphate + diphosphate [RHEA:49580]
  Evidence for the pathway: by sequence model
